The Nucleobase/Ascorbate Transporter (NAT) or Nucleobase:Cation Symporter-2 (NCS2) Family (TC 2.A.40)

Transporter Classification Database family. Class 2: Electrochemical Potential-driven Transporters; subclass 2.A: Porters (uniporters, symporters, antiporters). Superfamily: APC Superfamily.

The NCS2 family, also called the nucleobase/ascorbate transporter (NAT) family (Karatza et al., 2006), consists of over 100 currently sequenced proteins derived from Gram-negative and Gram-positive bacteria, archaea, fungi, plants and animals. Most functionally characterized members are specific for nucleobases including both purines and pyrimidines. However, two closely related rat members of the family, SVCT1 and SVCT2, localized to different tissues of the body, cotransport L-ascorbate and Na+ with a high degree of specificity and high affinity for the vitamin. Clustering of NCS2 family members on the phylogenetic tree is complex with bacterial proteins and eukaryotic proteins each falling into three distinct clusters. The plant and animal proteins cluster loosely together, but the fungal proteins branch from one of the three bacterial clusters. E. coli possesses four distantly related paralogous members of the NCS2 family. The NCS2 family appears to be distantly related to the NCS1 family (TC #2.A.39). An alternative designation for the NCS2 family is the Nucleobase-Ascorbate Transporter (NAT) family.

Proteins of the NCS2 family are 414-650 amino acyl residues in length and probably possess twelve transmembrane α-helical spanners (TMSs). The generalized transport reactions catalyzed by proteins of the NCS2 are:

Nucleobase (out) + H+(out) → Nucleobase (in) + H+(in).

Ascorbate (out) + Na+(out) → Ascorbate (in) + Na+(in).